ssc-miR-125b
Sus scrofa, miRTarBase

Content: experimentally tested microRNA to target interactions; genes are those of the organism named

Repressed targets with strong evidence (3):
- MAPK14 (mitogen-activated protein kinase 14): Luciferase reporter assay, Northern blot, qRT-PCR; PMID 27474500
- SCD (stearoyl-CoA desaturase): Luciferase reporter assay, Western blot; PMID 26812313
- MECR (mitochondrial trans-2-enoyl-CoA reductase): Luciferase reporter assay, Western blotting, qRT-PCR; PMID 31912457
